Reaction class: C1y-C8x:O2x-*:C1y+C2x-C8y+C8x; C1y-C8y:*-*:C1y+C2y+O2x-C8x+C8y+O1a; O2x-O1a:C1y-*:C1y-C8y
KEGG reaction class RC01763 (atom-type changes at the reaction centre, the different atoms and the matched atoms)

Substrate-product pairs
Bromobenzene-2,3-oxide / 2-Bromophenol

Reactions
Bromobenzene-2,3-oxide <=> 2-Bromophenol (R07074)
